Organism: Homo sapiens

Regulation collected from pathway and interaction resources:
Binding partners, no direction known: APP [HINT, InnateDB; PMID 21244100, 21832049]

Intercellular roles and location: intracellular

Target: ZNF22
Identifier: P17026
Protein name: Zinc finger protein 22